ethanol + 2 Fe(III)-[cytochrome c] = acetaldehyde + 2 Fe(II)-[cytochrome c] + 2 H(+)
Rhea reaction RHEA:62200

Left side:
- ethanol: CHEBI:16236; formula C2H6O, charge 0; SMILES CCO
- 2 x Fe(III)-[cytochrome c]: GENERIC:14399; reactive part Fe(3+) (CHEBI:29034)
Right side:
- acetaldehyde: CHEBI:15343; formula C2H4O, charge 0; SMILES CC=O
- 2 x Fe(II)-[cytochrome c]: GENERIC:10350; reactive part Fe(2+) (CHEBI:29033)
- 2 x H(+) [hydron]: CHEBI:15378; formula H, charge 1; SMILES [H+]
Reaction SMILES (left to right): CCO.[Fe+3].[Fe+3]>>[H]C(C)=O.[Fe+2].[Fe+2].[H+].[H+]
Status: approved, chemically balanced.
Gene Ontology function: GO:0052934 alcohol dehydrogenase (cytochrome c) activity
Cross-references: KEGG R05198
Specific form of: a primary alcohol + 2 Fe(III)-[cytochrome c] = an aldehyde + 2 Fe(II)-[cytochrome c] + 2 H(+) (RHEA:51020)

Enzymes curated in Swiss-Prot (5 proteins, 4 organisms):
- Pseudomonas aeruginosa (strain ATCC 15692 / DSM 22644 / CIP 104116 / JCM 14847 / LMG 12228 / 1C / PRS 101 / PAO1): exaA, Quinoprotein ethanol dehydrogenase (Q9Z4J7; physiological direction left-to-right; experimental; PMID:8380982, PMID:19224199, PMID:3144289)
- Methylorubrum extorquens (strain ATCC 14718 / DSM 1338 / JCM 2805 / NCIMB 9133 / AM1) (Methylobacterium extorquens): exaF, Lanthanide-dependent ethanol dehydrogenase (C5AXV8; physiological direction left-to-right; curator inference; PMID:27573017)
- Pseudomonas putida (Arthrobacter siderocapsulatus): qedA, Quinoprotein ethanol dehydrogenase (A8R3S4; physiological direction left-to-right; curator inference; PMID:18218017, PMID:7730276)
- Pseudomonas putida (strain ATCC 47054 / DSM 6125 / CFBP 8728 / NCIMB 11950 / KT2440): pedH, Quinoprotein alcohol dehydrogenase PedH (Q88JH0; physiological direction left-to-right; curator inference; PMID:28655819); pedE, Quinoprotein alcohol dehydrogenase PedE (Q88JH5; physiological direction left-to-right; curator inference; PMID:28655819)

Literature: PMID:28655819, PMID:3144289, PMID:19224199, PMID:8380982
